Organism: Pseudomonas aeruginosa PAO1
Location: Cytoplasmic
General function: regulation of transcription, DNA-templated, carbohydrate metabolic process
Specific function: DNA binding, sequence-specific DNA binding transcription factor activity, carbohydrate binding

Protein: hypothetical protein (PA5506)